# PRDM6
Organism: Homo sapiens
Identifier: Q9NQX0
Protein name: Putative histone-lysine N-methyltransferase PRDM6

Regulation collected from pathway and interaction resources:
1. Binding partners, no direction known: CBFA2T2 [HINT, HuRI; PMID 33961781]; PRDM6 [BioGRID, HuRI; PMID 16537907]

Intercellular roles and location: intracellular